Relations of Homo sapiens SLC39A3 in Comparative Toxicogenomics Database, through Pathway Commons
Gene-to-gene relations here were derived automatically, often by joining two papers through a shared chemical. They need not mean that one gene acts on the other.

SLC39A3 is affected by 14-Deoxy-11,12-didehydroandrographolide [PMID 22101062]; CGP 52608 [PMID 28238834]; Delta(9)-tetrahydrocannabinol [PMID 18163980]; Zinc deficiency [PMID 16434472, 17085522, 21613827, 22171008]; all-trans-retinoic acid [PMID 23724009]; benzo[a]pyrene [PMID 27901495]; cadmium dichloride [PMID 25653005, 27647474]; caffeine [PMID 35688186]; calcitriol [PMID 20089671]; coumarin [PMID 35688186]; sodium arsenite [PMID 21281968, 29361514, 34032870]; sunitinib [PMID 31533062]; valproic acid [PMID 15901671, 23179753, 28001369, 29154799].
SLC39A3 is in a complex with RORA.